Possible Homo sapiens genes, matched automatically to the figure's text: AHR, NLRP6, STAT3, MTOR, FOXP3, TH

Caption: Dietary fiber maintains bone homeostasis by modulating gut microbiota and intestinal barrier function. Dietary fiber undergoes microbial fermentation and produce short-chain fatty acids (SCFAs). These SCFAs serve as a source of energy and go through various biological processes to modulate pro- and anti-inflammatory phenotypes. Short-chain fatty acids act through GPR43/GPR109a signaling to induce inflammasome activation, thereby promoting IL-18 secretrion and improving gut integrity. Meanwhile SCFAs block NF-κB by inhibiting HDAC, reducing pro-inflammatory cytokine production suppressing the activity of macrophages and neutrophils. Short-chain fatty acids promote the development of a tolerogenic phenotype in dendritic cells by stimulating the production of IL-10 and retinoic acid. IL-10 increases TGF-β and suppresses the activity of effector T cells, whereas retinoic acid activates the retinoic acid receptor in naïve T cells, facilitating their differentiation into regulatory T cells (Tregs). Short-chain fatty acids also regulate the process of angiogenesis (new blood vessels formation) through mTOR pathway. Collectively, these mechanisms contribute to bone health by reducing systemic inflammation and promoting a balanced immune response. HDAC = histone deacetylase; HIF = hypoxia inducible factor; PPAR = peroxisome proliferator–actiavted receptor; GPR109a = G-coupled protein receptor 109a; GPR43 = G-coupled protein receptor 43; MAPK = mitogen-activated protein kinase; TJP = tight junction proteins; ARG1 = arginine 1; ERK = extracellular signal-regulated kinase; JNK = Jun N-terminal kinase; NLRP6 = nucleotide-binding oligomerization domain, leucine rich repeat and pyrin domain containg 6; DC = dendritic cell; mTOR = mammalian target of rapamycine; NF-κB = nuclear factor-kappa B; STAT3 = signal transducer and activator of transcription 3; G.cells = goblet cells; Ig = immunoglobulins; 5HIAA = 5-hydroxyindoleacetic acid; AhR = aryl hydrocarbon receptor; AMP = antimicrobial peptides; TGF-β = transforming growth factor- β; FOXP3 = forkhead box P3; T-regs = T-regulatory; Ac-CoA = acetyl-CoA; TCA = tricarboxylic acid; HAT = histone acetyl transferase, IL = interleukin; AC = acetyl CoA
Paper: Dietary fiber derived short-chain fatty acids as a critical driver of the gut–bone axis in animal bone health: A review. Zeshan Zulfiqar, et al. Anim Nutr. 2025 Sep;22(NA). PMC12391820, F2
Pathway figure: Dietary fiber maintains bone homeostasis by modulating gut microbiota and intestinal barrier function
